MNXR135156: reaction in the MetaNetX namespace

Reaction: AH2 (MNXM1102421) + prostaglandin F2alpha (MNXM1364070) = A (MNXM35) + prostaglandin H2 (MNXM730289)
Not balanced or not checked.

The same reaction in each source database:
- ModelSEED rxn06146: 2 H+ + Prostaglandin H2 + A = PGF2a + AH2
